Caption: DrugBank Workflow Diagram. The Diagram shows the steps to get Drug Information from DrugBank using Multipath and the R Package dbparser.
Paper: Multipath: An R Package to Generate Integrated Reproducible Pathway Models. Zaynab Hammoud, et al. Biology (Basel). 2020 Dec;9(12):483. PMC7766416, F2
Pathway figure: DrugBank Workflow Diagram
